MNXR205969: reaction in the MetaNetX namespace

Reaction: (9Z)-hexadecenoate + H(+) + sn-glycerol 3-phosphate = 1-(9Z-hexadecenoyl)-sn-glycero-3-phosphate + H2O
Mass and charge balanced.
Compounds:
- (9Z)-hexadecenoate (MNXM1107900; chebi:32372), C16H29O2, charge -1, SMILES CCCCCC/C=C\CCCCCCCC(=O)[O-]
- H(+) (MNXM1; mnx:PROTON), H, charge 1, SMILES [H+]
- sn-glycerol 3-phosphate (MNXM66; chebi:57597), C3H7O6P, charge -2, SMILES O=P([O-])([O-])OC[C@H](O)CO
- 1-(9Z-hexadecenoyl)-sn-glycero-3-phosphate (MNXM66496; chebi:74694), C19H35O7P, charge -2, SMILES CCCCCC/C=C\CCCCCCCC(=O)OC[C@@H](O)COP(=O)([O-])[O-]
- H2O (WATER; mnx:WATER), H2O, charge 0, SMILES [H]O[H]

The same reaction in each source database:
- VMH LPLIPAL1A161: Water + 1-hexadec-9-enoyl-sn-glycerol 3-phosphate => h + Hexadecenoate (n-C16:1) + Glycerol 3-phosphate
